EC 4.2.3.5: chorismate synthase (part 1 of 2)

Other names: 5-enolpyruvylshikimate-3-phosphate phospholyase
Class: Lyases (EC 4.-.-.-) > Carbon-oxygen lyases (EC 4.2.-.-) > Acting on phosphates (EC 4.2.3.-)
Reaction catalysed:
- 5-O-(1-carboxyvinyl)-3-phosphoshikimate = chorismate + phosphate
Rhea reactions: 5-O-(1-carboxyvinyl)-3-phosphoshikimate = chorismate + phosphate (RHEA:21020)
Comments:
- The reaction goes via a radical mechanism that involves reduced FMN and its semiquinone (FMNH.).
- Shikimate is numbered so that the double-bond is between C-1 and C-2, but some earlier papers numbered the ring in the reverse direction.
- Formerly EC 4.6.1.4.
Cofactors recorded on its proteins: FMNH2 (712)
Pathways recorded on its proteins:
- Metabolic intermediate biosynthesis; chorismate biosynthesis; chorismate from D-erythrose 4-phosphate and phosphoenolpyruvate (717)

Swiss-Prot proteins (717 in 710 organisms):
- Acaryochloris marina (strain MBIC 11017): aroC (B0C2W2)
- Acetivibrio thermocellus (strain ATCC 27405 / DSM 1237 / JCM 9322 / NBRC 103400 / NCIMB 10682 / NRRL B-4536 / VPI 7372) (Clostridium thermocellum): aroC (A3DDD8)
- Acetoanaerobium sticklandii (strain ATCC 12662 / DSM 519 / JCM 1433 / CCUG 9281 / NCIMB 10654 / HF) (Clostridium sticklandii): aroC (E3PV41)
- Acidiphilium cryptum (strain JF-5): aroC (A5FY49)
- Acidithiobacillus ferrooxidans (strain ATCC 23270 / DSM 14882 / CIP 104768 / NCIMB 8455) (Ferrobacillus ferrooxidans (strain ATCC 23270)): aroC (B7JC67)
- Acidithiobacillus ferrooxidans (strain ATCC 53993 / BNL-5-31) (Leptospirillum ferrooxidans (ATCC 53993)): aroC (B5EJT1)
- Acidobacterium capsulatum (strain ATCC 51196 / DSM 11244 / BCRC 80197 / JCM 7670 / NBRC 15755 / NCIMB 13165 / 161): aroC (C1F540)
- Acidothermus cellulolyticus (strain ATCC 43068 / DSM 8971 / 11B): aroC (A0LUH1)
- Acidovorax ebreus (strain TPSY) (Diaphorobacter sp. (strain TPSY)): aroC (B9MAD0)
- Acidovorax sp. (strain JS42): aroC (A1W6H4)
- Acinetobacter baumannii (strain AB0057): aroC (B7I5W6)
- Acinetobacter baumannii (strain AB307-0294): aroC (B7H3A6)
- Acinetobacter baumannii (strain ACICU): aroC (B2I0B7)
- Acinetobacter baumannii (strain ATCC 17978 / DSM 105126 / CIP 53.77 / LMG 1025 / NCDC KC755 / 5377): aroC (A3M5C7)
- Acinetobacter baumannii (strain AYE): aroC (B0VDX7)
- Acinetobacter baumannii (strain SDF): aroC (B0VPN2)
- Acinetobacter baylyi (strain ATCC 33305 / BD413 / ADP1): aroC (Q6FAR2)
- Actinobacillus pleuropneumoniae serotype 3 (strain JL03): aroC (B0BP27)
- Actinobacillus pleuropneumoniae serotype 5b (strain L20): aroC (A3N0B0)
- Actinobacillus pleuropneumoniae serotype 7 (strain AP76): aroC (B3GXI4)
- Actinobacillus succinogenes (strain ATCC 55618 / DSM 22257 / CCUG 43843 / 130Z): aroC (A6VMY7)
- Aeromonas hydrophila subsp. hydrophila (strain ATCC 7966 / DSM 30187 / BCRC 13018 / CCUG 14551 / JCM 1027 / KCTC 2358 / NCIMB 9240 / NCTC 8049): aroC (A0KKS7)
- Aeromonas salmonicida (strain A449): aroC (A4SM83)
- Aeropyrum pernix (strain ATCC 700893 / DSM 11879 / JCM 9820 / NBRC 100138 / K1): aroC (Q9YEL4)
- Afipia carboxidovorans (strain ATCC 49405 / DSM 1227 / KCTC 32145 / OM5) (Oligotropha carboxidovorans): aroC (B6JFJ0)
- Agathobacter rectalis (strain ATCC 33656 / DSM 3377 / JCM 17463 / KCTC 5835 / VPI 0990) (Eubacterium rectale): aroC (C4ZAX1)
- Agrobacterium fabrum (strain C58 / ATCC 33970) (Agrobacterium tumefaciens (strain C58)): aroC (Q7D0R6)
- Akkermansia muciniphila (strain ATCC BAA-835 / DSM 22959 / JCM 33894 / BCRC 81048 / CCUG 64013 / CIP 107961 / Muc): aroC (B2UNJ5)
- Albidiferax ferrireducens (strain ATCC BAA-621 / DSM 15236 / T118) (Rhodoferax ferrireducens): aroC (Q21TN3)
- Alcanivorax borkumensis (strain ATCC 700651 / DSM 11573 / NCIMB 13689 / SK2): aroC (Q0VPH7)
- Aliarcobacter butzleri (strain RM4018) (Arcobacter butzleri): aroC (A8EV89)
- Aliivibrio fischeri (strain ATCC 700601 / ES114) (Vibrio fischeri): aroC (Q5E3U6)
- Aliivibrio fischeri (strain MJ11) (Vibrio fischeri): aroC (B5FGA8)
- Alkalilimnicola ehrlichii (strain ATCC BAA-1101 / DSM 17681 / MLHE-1): aroC (Q0A9B2)
- Alkaliphilus metalliredigens (strain QYMF): aroC (A6TL06)
- Alkaliphilus oremlandii (strain OhILAs) (Clostridium oremlandii (strain OhILAs)): aroC (A8MH14)
- Alteromonas mediterranea (strain DSM 17117 / CIP 110805 / LMG 28347 / Deep ecotype): aroC (B4RU03)
- Anaeromyxobacter dehalogenans (strain 2CP-C): aroC (Q2IMD4)
- Anaeromyxobacter dehalogenans (strain ATCC BAA-258 / DSM 21875 / 2CP-1): aroC (B8J8W9)
- Anaeromyxobacter sp. (strain Fw109-5): aroC (A7H6S8)
- Anaeromyxobacter sp. (strain K): aroC (B4ULJ3)
- Aquifex aeolicus (strain VF5): aroC (O66493)
- Arabidopsis thaliana (Mouse-ear cress): EMB1144 (P57720)
- Archaeoglobus fulgidus (strain ATCC 49558 / DSM 4304 / JCM 9628 / NBRC 100126 / VC-16): aroC (O29587)
- Aromatoleum aromaticum (strain DSM 19018 / LMG 30748 / EbN1) (Azoarcus sp. (strain EbN1)): aroC (Q5P1K1)
- Arthrobacter sp. (strain FB24): aroC (A0JX84)
- Azoarcus olearius: aroC (A1K498)
- Azobacteroides pseudotrichonymphae genomovar. CFP2: aroC (B6YRU6)
- Azorhizobium caulinodans (strain ATCC 43989 / DSM 5975 / JCM 20966 / LMG 6465 / NBRC 14845 / NCIMB 13405 / ORS 571): aroC (A8I4M5)
- Bacillus anthracis: aroC1 (Q81P61), aroC2 (Q81SV7)
- Bacillus cereus (strain ATCC 10987 / NRS 248): aroC1 (Q73AX9), aroC2 (Q736A4)
- Bacillus cereus (strain ATCC 14579 / DSM 31 / CCUG 7414 / JCM 2152 / NBRC 15305 / NCIMB 9373 / NCTC 2599 / NRRL B-3711): aroC1 (Q81FQ3), aroC2 (Q81C42)
- Bacillus cereus (strain ZK / E33L): aroC1 (Q63DL6), aroC2 (Q63A04)
- Bacillus cytotoxicus (strain DSM 22905 / CIP 110041 / 391-98 / NVH 391-98): aroC (A7GN53)
- Bacillus licheniformis (strain ATCC 14580 / DSM 13 / JCM 2505 / CCUG 7422 / NBRC 12200 / NCIMB 9375 / NCTC 10341 / NRRL NRS-1264 / Gibson 46): aroC (Q65I28)
- Bacillus pumilus (strain SAFR-032): aroC (A8FEK5)
- Bacillus subtilis (strain 168): aroC (P31104)
- Bacillus thuringiensis (strain Al Hakam): aroC1 (A0RBX0), aroC2 (A0RFD4)
- Bacillus thuringiensis subsp. konkukian (strain 97-27): aroC1 (Q6HL39), aroC2 (Q6HHF5)
- Bacillus velezensis (strain DSM 23117 / BGSC 10A6 / LMG 26770 / FZB42) (Bacillus amyloliquefaciens subsp. plantarum): aroC (A7Z623)
- Bacteroides fragilis (strain ATCC 25285 / DSM 2151 / CCUG 4856 / JCM 11019 / LMG 10263 / NCTC 9343 / Onslow / VPI 2553 / EN-2): aroC (Q5L9G0)
- Bacteroides fragilis (strain YCH46): aroC (Q64PP7)
- Bacteroides thetaiotaomicron (strain ATCC 29148 / DSM 2079 / JCM 5827 / CCUG 10774 / NCTC 10582 / VPI-5482 / E50): aroC (Q8A602)
- Bartonella bacilliformis (strain ATCC 35685 / KC583 / Herrer 020/F12,63): aroC (A1URW3)
- Bartonella henselae (strain ATCC 49882 / DSM 28221 / CCUG 30454 / Houston 1) (Rochalimaea henselae): aroC (Q6G4D4)
- Bartonella quintana (strain Toulouse) (Rochalimaea quintana): aroC (Q6G0D7)
- Bartonella tribocorum (strain DSM 28219 / CCUG 45778 / CIP 105476 / IBS 506): aroC (A9IQN4)
- Baumannia cicadellinicola subsp. Homalodisca coagulata: aroC (Q1LTA9)
- Bdellovibrio bacteriovorus (strain ATCC 15356 / DSM 50701 / NCIMB 9529 / HD100): aroC (Q6MHP7)
- Beijerinckia indica subsp. indica (strain ATCC 9039 / DSM 1715 / NCIMB 8712): aroC (B2IDQ8)
- Beutenbergia cavernae (strain ATCC BAA-8 / DSM 12333 / CCUG 43141 / JCM 11478 / NBRC 16432 / NCIMB 13614 / HKI 0122): aroC (C5C5T3)
- Bifidobacterium adolescentis (strain ATCC 15703 / DSM 20083 / NCTC 11814 / E194a): aroC (A1A1A2)
- Bifidobacterium animalis subsp. lactis (strain AD011): aroC (B8DUQ4)
- Bifidobacterium longum (strain DJO10A): aroC (B3DSD9)
- Bifidobacterium longum (strain NCC 2705): aroC (Q8G5X3)
- Bifidobacterium longum subsp. infantis (strain ATCC 15697 / DSM 20088 / JCM 1222 / NCTC 11817 / S12): aroC (B7GS97)
- Blochmanniella floridana: aroC (Q7VRU6)
- Blochmanniella pennsylvanica (strain BPEN): aroC (Q492G9)
- Bordetella avium (strain 197N): aroC (Q2KYK7)
- Bordetella bronchiseptica (strain ATCC BAA-588 / NCTC 13252 / RB50) (Alcaligenes bronchisepticus): aroC (Q7WKJ5)
- Bordetella parapertussis (strain 12822 / ATCC BAA-587 / NCTC 13253): aroC (Q7W950)
- Bordetella pertussis (strain Tohama I / ATCC BAA-589 / NCTC 13251): aroC (Q7VY92)
- Bordetella petrii (strain ATCC BAA-461 / DSM 12804 / CCUG 43448 / CIP 107267 / Se-1111R): aroC (A9IT47)
- Bradyrhizobium diazoefficiens (strain JCM 10833 / BCRC 13528 / IAM 13628 / NBRC 14792 / USDA 110): aroC (Q89RY1)
- Bradyrhizobium sp. (strain BTAi1 / ATCC BAA-1182): aroC (A5EEP1)
- Bradyrhizobium sp. (strain ORS 278): aroC (A4YQ28)
- Brevibacillus brevis (strain 47 / JCM 6285 / NBRC 100599): aroC (C0ZCD8)
- Brucella abortus (strain 2308): aroC (Q2YMF8)
- Brucella abortus (strain S19): aroC (B2S9R7)
- Brucella abortus biovar 1 (strain 9-941): aroC (Q57ET8)
- Brucella anthropi (strain ATCC 49188 / DSM 6882 / CCUG 24695 / JCM 21032 / LMG 3331 / NBRC 15819 / NCTC 12168 / Alc 37) (Ochrobactrum anthropi): aroC (A6WWB6)
- Brucella canis (strain ATCC 23365 / NCTC 10854 / RM-666): aroC (A9M8V2)
- Brucella melitensis biotype 1 (strain ATCC 23456 / CCUG 17765 / NCTC 10094 / 16M): aroC (P63607)
- Brucella melitensis biotype 2 (strain ATCC 23457): aroC (C0RHD5)
- Brucella ovis (strain ATCC 25840 / 63/290 / NCTC 10512): aroC (A5VP02)
- Brucella suis (strain ATCC 23445 / NCTC 10510): aroC (B0CKB2)
- Brucella suis biovar 1 (strain 1330): aroC (P63608)
- Buchnera aphidicola subsp. Acyrthosiphon pisum (strain 5A): aroC (B8D8P9)
- Buchnera aphidicola subsp. Acyrthosiphon pisum (strain APS) (Acyrthosiphon pisum symbiotic bacterium): aroC (P57198)
- Buchnera aphidicola subsp. Acyrthosiphon pisum (strain Tuc7): aroC (B8D703)
- Buchnera aphidicola subsp. Baizongia pistaciae (strain Bp): aroC (Q89AX9)
- Buchnera aphidicola subsp. Cinara cedri (strain Cc): aroC (Q058B0)
- Buchnera aphidicola subsp. Schizaphis graminum (strain Sg): aroC (Q9ZHE9)
- Burkholderia ambifaria (strain ATCC BAA-244 / DSM 16087 / CCUG 44356 / LMG 19182 / AMMD) (Burkholderia cepacia (strain AMMD)): aroC (Q0BG24)
- Burkholderia ambifaria (strain MC40-6): aroC (B1YNZ5)
- Burkholderia cenocepacia (strain ATCC BAA-245 / DSM 16553 / LMG 16656 / NCTC 13227 / J2315 / CF5610) (Burkholderia cepacia (strain J2315)): aroC (B4E7H2)
- Burkholderia cenocepacia (strain HI2424): aroC (A0K6T5)
- Burkholderia lata (strain ATCC 17760 / DSM 23089 / LMG 22485 / NCIMB 9086 / R18194 / 383): aroC (Q39H65)
- Burkholderia mallei (strain ATCC 23344): aroC (Q62KU7)
- Burkholderia mallei (strain NCTC 10229): aroC (A2S381)
- Burkholderia mallei (strain NCTC 10247): aroC (A3MJ92)
- Burkholderia mallei (strain SAVP1): aroC (A1V3K9)
- Burkholderia multivorans (strain ATCC 17616 / 249): aroC (A9ABG9)
- Burkholderia orbicola (strain AU 1054): aroC (Q1BWW8)
- Burkholderia orbicola (strain MC0-3): aroC (B1K077)
- Burkholderia pseudomallei (strain 1106a): aroC (A3NUG3)
- Burkholderia pseudomallei (strain 1710b): aroC (Q3JT35)
- Burkholderia pseudomallei (strain 668): aroC (A3N8Q9)
- Burkholderia pseudomallei (strain K96243): aroC (Q63TK6)
- Burkholderia thailandensis (strain ATCC 700388 / DSM 13276 / CCUG 48851 / CIP 106301 / E264): aroC (Q2SVC0)
- Burkholderia vietnamiensis (strain G4 / LMG 22486) (Burkholderia cepacia (strain R1808)): aroC (A4JDS6)
- Caldanaerobacter subterraneus subsp. tengcongensis (strain DSM 15242 / JCM 11007 / NBRC 100824 / MB4) (Thermoanaerobacter tengcongensis): aroC (Q8R9A6)
- Caldicellulosiruptor bescii (strain ATCC BAA-1888 / DSM 6725 / KCTC 15123 / Z-1320) (Anaerocellum thermophilum): aroC (B9MRS5)
- Caldicellulosiruptor saccharolyticus (strain ATCC 43494 / DSM 8903 / Tp8T 6331): aroC (A4XKJ4)
- Caldivirga maquilingensis (strain ATCC 700844 / DSM 13496 / JCM 10307 / IC-167): aroC (A8MC69)
- Campylobacter concisus (strain 13826): aroC (A8Z6F5)
- Campylobacter curvus (strain 525.92): aroC (A7H187)
- Campylobacter fetus subsp. fetus (strain 82-40): aroC (A0RRM6)
- Campylobacter hominis (strain ATCC BAA-381 / DSM 21671 / CCUG 45161 / LMG 19568 / NCTC 13146 / CH001A): aroC (A7HZN6)
- Campylobacter jejuni (strain RM1221): aroC (Q5HSF9)
- Campylobacter jejuni subsp. doylei (strain ATCC BAA-1458 / RM4099 / 269.97): aroC (A7H5Y1)
- Campylobacter jejuni subsp. jejuni serotype O:2 (strain ATCC 700819 / NCTC 11168): aroC (Q9PM41)
- Campylobacter jejuni subsp. jejuni serotype O:23/36 (strain 81-176): aroC (A1W1N6)
- Campylobacter jejuni subsp. jejuni serotype O:6 (strain 81116 / NCTC 11828): aroC (A8FNU6)
- Campylobacter lari (strain RM2100 / D67 / ATCC BAA-1060): aroC (B9KE09)
- Capnoides sempervirens (Rock-harlequin) (Corydalis sempervirens): P27793
- Carboxydothermus hydrogenoformans (strain ATCC BAA-161 / DSM 6008 / Z-2901): aroC (Q3AEF4)
- Carsonella ruddii (strain PV): aroC (Q05FR1)
- Caulobacter vibrioides (strain ATCC 19089 / CIP 103742 / CB 15) (Caulobacter crescentus): aroC (Q9A3P8)
- Caulobacter vibrioides (strain NA1000 / CB15N) (Caulobacter crescentus): aroC (B8H3W7)
- Cellvibrio japonicus (strain Ueda107) (Pseudomonas fluorescens subsp. cellulosa): aroC (B3PHF4)
- Cereibacter sphaeroides (strain ATCC 17023 / DSM 158 / JCM 6121 / CCUG 31486 / LMG 2827 / NBRC 12203 / NCIMB 8253 / ATH 2.4.1.) (Rhodobacter sphaeroides): aroC (Q3IY15)
- Cereibacter sphaeroides (strain ATCC 17025 / ATH 2.4.3) (Rhodobacter sphaeroides): aroC (A4WWC0)
- Cereibacter sphaeroides (strain ATCC 17029 / ATH 2.4.9) (Rhodobacter sphaeroides): aroC (A3PFR1)
- Cereibacter sphaeroides (strain KD131 / KCTC 12085) (Rhodobacter sphaeroides): aroC (B9KQP8)
- Chelativorans sp. (strain BNC1): aroC (Q11KE5)
- Chitinophaga pinensis (strain ATCC 43595 / DSM 2588 / LMG 13176 / NBRC 15968 / NCIMB 11800 / UQM 2034): aroC (C7PC56)
- Chlamydia abortus (strain DSM 27085 / S26/3) (Chlamydophila abortus): aroC (Q5L5F2)
- Chlamydia caviae (strain ATCC VR-813 / DSM 19441 / 03DC25 / GPIC) (Chlamydophila caviae): aroC (Q822F8)
- Chlamydia felis (strain Fe/C-56) (Chlamydophila felis): aroC (Q255H5)
- Chlamydia muridarum (strain MoPn / Nigg): aroC (Q9PK26)
- Chlamydia pneumoniae (Chlamydophila pneumoniae): aroC (Q9Z6M2)
- Chlamydia trachomatis serovar A (strain ATCC VR-571B / DSM 19440 / HAR-13): aroC (Q3KLY8)
- Chlamydia trachomatis serovar D (strain ATCC VR-885 / DSM 19411 / UW-3/Cx): aroC (O84373)
- Chlamydia trachomatis serovar L2 (strain ATCC VR-902B / DSM 19102 / 434/Bu): aroC (B0B7T7)
- Chlamydia trachomatis serovar L2b (strain UCH-1/proctitis): aroC (B0BC02)
- Chlorobaculum parvum (strain DSM 263 / NCIMB 8327) (Chlorobium vibrioforme subsp. thiosulfatophilum): aroC (B3QMJ7)
- Chlorobaculum tepidum (strain ATCC 49652 / DSM 12025 / NBRC 103806 / TLS) (Chlorobium tepidum): aroC (Q8KCI9)
- Chlorobium chlorochromatii (strain CaD3): aroC (Q3AQF1)
- Chlorobium limicola (strain DSM 245 / NBRC 103803 / 6330): aroC (B3EID0)
- Chlorobium luteolum (strain DSM 273 / BCRC 81028 / 2530) (Pelodictyon luteolum): aroC (Q3B2Y6)
- Chlorobium phaeobacteroides (strain BS1): aroC (B3EPI9)
- Chlorobium phaeobacteroides (strain DSM 266 / SMG 266 / 2430): aroC (A1BHE5)
- Chlorobium phaeovibrioides (strain DSM 265 / 1930) (Prosthecochloris vibrioformis (strain DSM 265)): aroC (A4SFK6)
- Chloroflexus aggregans (strain MD-66 / DSM 9485): aroC (B8GB37)
- Chloroflexus aurantiacus (strain ATCC 29364 / DSM 637 / Y-400-fl): aroC (B9LK59)
- Chloroflexus aurantiacus (strain ATCC 29366 / DSM 635 / J-10-fl): aroC (A9WI34)
- Chloroherpeton thalassium (strain ATCC 35110 / GB-78): aroC (B3QWJ0)
- Christiangramia forsetii (strain DSM 17595 / CGMCC 1.15422 / KT0803) (Gramella forsetii): aroC (A0M1V5)
- Chromobacterium violaceum (strain ATCC 12472 / DSM 30191 / JCM 1249 / CCUG 213 / NBRC 12614 / NCIMB 9131 / NCTC 9757 / MK): aroC (Q7NYT5)
- Chromohalobacter israelensis (strain ATCC BAA-138 / DSM 3043 / CIP 106854 / NCIMB 13768 / 1H11) (Chromohalobacter salexigens): aroC (Q1QUP5)
- Citrobacter koseri (strain ATCC BAA-895 / CDC 4225-83 / SGSC4696): aroC (A8ADP9)
- Clavibacter michiganensis subsp. michiganensis (strain NCPPB 382): aroC (A5CRZ1)
- Clostridium tetani (strain Massachusetts / E88): aroC (Q892J3)
- Colwellia psychrerythraea (strain 34H / ATCC BAA-681) (Vibrio psychroerythus): aroC (Q47ZC3)
- Corynebacterium aurimucosum (strain ATCC 700975 / DSM 44827 / CIP 107346 / CN-1) (Corynebacterium nigricans): aroC (C3PGM7)
- Corynebacterium diphtheriae (strain ATCC 700971 / NCTC 13129 / Biotype gravis): aroC (Q6NH02)
- Corynebacterium efficiens (strain DSM 44549 / YS-314 / AJ 12310 / JCM 11189 / NBRC 100395): aroC (Q8FT29)
- Corynebacterium glutamicum (strain ATCC 13032 / DSM 20300 / JCM 1318 / BCRC 11384 / CCUG 27702 / LMG 3730 / NBRC 12168 / NCIMB 10025 / NRRL B-2784 / 534): aroC (Q9X5D0)
- Corynebacterium glutamicum (strain R): aroC (A4QEJ8)
- Corynebacterium jeikeium (strain K411): aroC (Q4JVG0)
- Coxiella burnetii (strain RSA 493 / Nine Mile phase I): aroC (Q83D67)
- Crocosphaera subtropica (strain ATCC 51142 / BH68) (Cyanothece sp. (strain ATCC 51142)): aroC (B1WRV7)
- Cronobacter sakazakii (strain ATCC BAA-894) (Enterobacter sakazakii): aroC (A7MH70)
- Cupriavidus metallidurans (strain ATCC 43123 / DSM 2839 / NBRC 102507 / CH34) (Ralstonia metallidurans): aroC (Q1LPA2)
- Cupriavidus necator (strain ATCC 17699 / DSM 428 / KCTC 22496 / NCIMB 10442 / H16 / Stanier 337) (Ralstonia eutropha): aroC (Q0KC14)
- Cupriavidus pinatubonensis (strain JMP 134 / LMG 1197) (Cupriavidus necator (strain JMP 134)): aroC (Q472Q5)
- Cutibacterium acnes (strain DSM 16379 / KPA171202) (Propionibacterium acnes): aroC (Q6A8I4)
- Cyanothece sp. (strain PCC 7425 / ATCC 29141): aroC (B8HNK4)
- Cytophaga hutchinsonii (strain ATCC 33406 / DSM 1761 / CIP 103989 / NBRC 15051 / NCIMB 9469 / D465): aroC (Q11Y57)
- Dechloromonas aromatica (strain RCB): aroC (Q47HR7)
- Dehalococcoides mccartyi (strain ATCC BAA-2100 / JCM 16839 / KCTC 5957 / BAV1): aroC (A5FS06)
- Dehalococcoides mccartyi (strain ATCC BAA-2266 / KCTC 15142 / 195) (Dehalococcoides ethenogenes (strain 195)): aroC (Q3Z993)
- Dehalococcoides mccartyi (strain CBDB1): aroC (Q3ZZI6)
- Deinococcus geothermalis (strain DSM 11300 / CIP 105573 / AG-3a): aroC (Q1IXK9)
- Deinococcus radiodurans (strain ATCC 13939 / DSM 20539 / JCM 16871 / CCUG 27074 / LMG 4051 / NBRC 15346 / NCIMB 9279 / VKM B-1422 / R1): aroC (Q9RW94)
- Desulfatibacillum aliphaticivorans: aroC (B8FFQ6)
- Desulfitobacterium hafniense (strain DSM 10664 / DCB-2): aroC (B8FQ92)
- Desulfitobacterium hafniense (strain Y51): aroC (Q24UW1)
- Desulforamulus reducens (strain ATCC BAA-1160 / DSM 100696 / MI-1) (Desulfotomaculum reducens): aroC (A4J3A1)
- Desulforudis audaxviator (strain MP104C): aroC (B1I3D5)
- Desulfosudis oleivorans (strain DSM 6200 / JCM 39069 / Hxd3) (Desulfococcus oleovorans): aroC (A8ZT68)
- Desulfotalea psychrophila (strain LSv54 / DSM 12343): aroC (Q6AIP3)
- Desulfovibrio desulfuricans (strain ATCC 27774 / DSM 6949 / MB): aroC (B8J4Q3)
- Dichelobacter nodosus (strain VCS1703A): aroC (A5EXT0)
- Dinoroseobacter shibae (strain DSM 16493 / NCIMB 14021 / DFL 12): aroC (A8LMT3)
- Ectopseudomonas mendocina (strain ymp) (Pseudomonas mendocina): aroC (A4XTH9)
- Edwardsiella ictaluri (strain 93-146): aroC (C5BAF2)
- Endomicrobium trichonymphae: aroC (B1GZT3)
- Enterobacter sp. (strain 638): aroC (A4WCW2)
- Enterococcus faecalis (strain ATCC 700802 / V583): aroC (Q834S2)
- Erwinia tasmaniensis (strain DSM 17950 / CFBP 7177 / CIP 109463 / NCPPB 4357 / Et1/99): aroC (B2VIY1)
- Erythrobacter litoralis (strain HTCC2594): aroC (Q2N810)
- Escherichia coli (strain 55989 / EAEC): aroC (B7LBI3)
- Escherichia coli (strain ATCC 8739 / DSM 1576 / NBRC 3972 / NCIMB 8545 / WDCM 00012 / Crooks): aroC (B1IXB6)
- Escherichia coli (strain K12 / DH10B): aroC (B1X9K2)
- Escherichia coli (strain K12 / MC4100 / BW2952): aroC (C4ZVM2)
- Escherichia coli (strain K12): aroC (P12008)
- Escherichia coli (strain SE11): aroC (B6I4X6)
- Escherichia coli (strain SMS-3-5 / SECEC): aroC (B1LLT5)
- Escherichia coli (strain UTI89 / UPEC): aroC (Q1R983)
- Escherichia coli O127:H6 (strain E2348/69 / EPEC): aroC (B7UFY7)
- Escherichia coli O139:H28 (strain E24377A / ETEC): aroC (A7ZPE5)
- Escherichia coli O157:H7: aroC (P63610)
- Escherichia coli O157:H7 (strain EC4115 / EHEC): aroC (B5YXX0)
- Escherichia coli O17:K52:H18 (strain UMN026 / ExPEC): aroC (B7N5U1)
- Escherichia coli O1:K1 / APEC: aroC (A1ADH8)
- Escherichia coli O45:K1 (strain S88 / ExPEC): aroC (B7MG93)
- Escherichia coli O6:H1 (strain CFT073 / ATCC 700928 / UPEC): aroC (P63609)
- Escherichia coli O6:K15:H31 (strain 536 / UPEC): aroC (Q0TFB7)
- Escherichia coli O7:K1 (strain IAI39 / ExPEC): aroC (B7NP10)
- Escherichia coli O8 (strain IAI1): aroC (B7M6L0)
- Escherichia coli O81 (strain ED1a): aroC (B7MY06)
- Escherichia coli O9:H4 (strain HS): aroC (A8A2J9)
- Escherichia fergusonii (strain ATCC 35469 / DSM 13698 / CCUG 18766 / IAM 14443 / JCM 21226 / LMG 7866 / NBRC 102419 / NCTC 12128 / CDC 0568-73): aroC (B7LLE1)
- Exiguobacterium artemiae (strain DSM 17290 / CCUG 55495 / CIP 109462 / JCM 13490 / 255-15) (Exiguobacterium sibiricum): aroC (B1YI20)
- Exiguobacterium sp. (strain ATCC BAA-1283 / AT1b): aroC (C4L6N3)
- Flavobacterium johnsoniae (strain ATCC 17061 / DSM 2064 / JCM 8514 / BCRC 14874 / CCUG 350202 / NBRC 14942 / NCIMB 11054 / UW101) (Cytophaga johnsonae): aroC (A5FB38)
- Flavobacterium psychrophilum (strain ATCC 49511 / DSM 21280 / CIP 103535 / JIP02/86): aroC (A6GXP5)
- Francisella tularensis subsp. holarctica (strain FTNF002-00 / FTA): aroC (A7NA74)
- Francisella tularensis subsp. holarctica (strain LVS): aroC (Q2A549)
- Francisella tularensis subsp. holarctica (strain OSU18): aroC (Q0BNG4)
- Francisella tularensis subsp. mediasiatica (strain FSC147): aroC (B2SF54)
- Francisella tularensis subsp. novicida (strain ATCC 15482 / CCUG 33449 / U112): aroC (A0Q4Z0)
- Francisella tularensis subsp. tularensis (strain FSC 198): aroC (Q14HW8)
- Francisella tularensis subsp. tularensis (strain SCHU S4 / Schu 4): aroC (Q5NGG6)
- Francisella tularensis subsp. tularensis (strain WY96-3418): aroC (A4IYS7)
- Frankia alni (strain DSM 45986 / CECT 9034 / ACN14a): aroC (Q0RF70)
- Frankia casuarinae (strain DSM 45818 / CECT 9043 / HFP020203 / CcI3): aroC (Q2J826)
- Geobacillus kaustophilus (strain HTA426): aroC (Q5KXU4)
- Geobacillus sp. (strain WCH70): aroC (C5D3E1)
- Geobacillus thermodenitrificans (strain NG80-2): aroC (A4IQ89)
- Geobacter metallireducens (strain ATCC 53774 / DSM 7210 / GS-15): aroC (Q39X06)
- Geobacter sulfurreducens (strain ATCC 51573 / DSM 12127 / PCA): aroC (Q74BL4)
- Geotalea daltonii (strain DSM 22248 / JCM 15807 / FRC-32) (Geobacter daltonii): aroC (B9M3I5)
- Geotalea uraniireducens (strain Rf4) (Geobacter uraniireducens): aroC (A5GF03)
- Gillisella ampelina (strain ATCC BAA-846 / DSM 112012 / S4) (Agrobacterium vitis): aroC (B9JSM6)
- Glaesserella parasuis serovar 5 (strain SH0165) (Haemophilus parasuis): aroC (B8F415)
- Gloeobacter violaceus (strain ATCC 29082 / PCC 7421): aroC (Q7NFY1)
- Gloeothece citriformis (strain PCC 7424) (Cyanothece sp. (strain PCC 7424)): aroC (B7KIU0)
- Gluconacetobacter diazotrophicus (strain ATCC 49037 / DSM 5601 / CCUG 37298 / CIP 103539 / LMG 7603 / PAl5): aroC (A9H0U2)
- Gluconobacter oxydans (strain 621H) (Gluconobacter suboxydans): aroC (Q5FPG9)
- Granulibacter bethesdensis (strain ATCC BAA-1260 / CGDNIH1): aroC (Q0BVN0)
- Haemophilus ducreyi (strain 35000HP / ATCC 700724): aroC (Q7VLX2)
- Haemophilus influenzae (strain 86-028NP): aroC (Q4QNZ4)
- Haemophilus influenzae (strain ATCC 51907 / DSM 11121 / KW20 / Rd): aroC (P43875)
- Haemophilus influenzae (strain PittEE): aroC (A5UAV8)
- Haemophilus influenzae (strain PittGG): aroC (A5UFZ9)
- Hahella chejuensis (strain KCTC 2396): aroC (Q2SJE4)
- Halalkalibacterium halodurans (strain ATCC BAA-125 / DSM 18197 / FERM 7344 / JCM 9153 / C-125) (Bacillus halodurans): aroC (Q9KCB7)
- Haloarcula marismortui (strain ATCC 43049 / DSM 3752 / JCM 8966 / VKM B-1809) (Halobacterium marismortui): aroC (Q5V5K5)
- Halobacterium salinarum (strain ATCC 700922 / JCM 11081 / NRC-1) (Halobacterium halobium): aroC (Q9HQC2)
- Halomicrobium mukohataei (strain ATCC 700874 / DSM 12286 / JCM 9738 / NCIMB 13541) (Haloarcula mukohataei): aroC (C7NZH8)
- Haloquadratum walsbyi (strain DSM 16790 / HBSQ001): aroC (Q18F10)
- Halorhodospira halophila (strain DSM 244 / SL1) (Ectothiorhodospira halophila (strain DSM 244 / SL1)): aroC (A1WY16)
- Halorubrum lacusprofundi (strain ATCC 49239 / DSM 5036 / JCM 8891 / ACAM 34): aroC (B9LMX0)
- Hamiltonella defensa subsp. Acyrthosiphon pisum (strain 5AT): aroC (C4K3S0)
- Helicobacter acinonychis (strain Sheeba): aroC (Q17XJ5)
- Helicobacter hepaticus (strain ATCC 51449 / 3B1): aroC (Q7VIA8)
- Helicobacter pylori (strain ATCC 700392 / 26695) (Campylobacter pylori): aroC (P56122)
- Helicobacter pylori (strain DSM 105292 / G27): aroC (B5Z736)
- Helicobacter pylori (strain HPAG1): aroC (Q1CTK7)
- Helicobacter pylori (strain J99 / ATCC 700824) (Campylobacter pylori J99): aroC (Q9ZLH1)
- Helicobacter pylori (strain P12): aroC (B6JLQ1)
- Helicobacter pylori (strain Shi470): aroC (B2UTG3)
- Herminiimonas arsenicoxydans: aroC (A4G4F3)
- Herpetosiphon aurantiacus (strain ATCC 23779 / DSM 785 / 114-95): aroC (A9AWF4)
- Histophilus somni (strain 129Pt) (Haemophilus somnus): aroC (Q0I3U1)
- Histophilus somni (strain 2336) (Haemophilus somnus): aroC (B0UWQ4)
- Hydrogenovibrio crunogenus (strain DSM 25203 / XCL-2) (Thiomicrospira crunogena): aroC (Q31FE3)
- Hyphomonas neptunium (strain ATCC 15444): aroC (Q0C3Z3)
- Idiomarina loihiensis (strain ATCC BAA-735 / DSM 15497 / L2-TR): aroC (Q5QW40)
- Ignicoccus hospitalis (strain KIN4/I / DSM 18386 / JCM 14125): aroC (A8A9W1)
- Jannaschia sp. (strain CCS1): aroC (Q28VL4)
- Janthinobacterium sp. (strain Marseille) (Minibacterium massiliensis): aroC (A6T017)
- Karelsulcia muelleri (strain GWSS) (Sulcia muelleri): aroC (A8Z5Z2)
- Klebsiella pneumoniae subsp. pneumoniae (strain ATCC 700721 / MGH 78578): aroC (A6TC15)
- Klebsiella variicola (strain 342) (Klebsiella pneumoniae): aroC (B5XVW6)
- Kocuria rhizophila (strain ATCC 9341 / DSM 348 / NBRC 103217 / DC2201): aroC (B2GI97)
- Korarchaeum cryptofilum (strain OPF8): aroC (B1L5G9)
- Koribacter versatilis (strain Ellin345): aroC (Q1IIL2)
- Lachnoclostridium phytofermentans (strain ATCC 700394 / DSM 18823 / ISDg) (Clostridium phytofermentans): aroC (A9KQX0)
- Lachnospira eligens (strain ATCC 27750 / DSM 3376 / VPI C15-48 / C15-B4) (Eubacterium eligens): aroC (C4Z562)
- Lactiplantibacillus plantarum (strain ATCC BAA-793 / NCIMB 8826 / WCFS1) (Lactobacillus plantarum): aroC (Q88VL0)
- Lactococcus lactis subsp. cremoris (strain MG1363): aroC (A2RMH2)
- Lactococcus lactis subsp. cremoris (strain SK11): aroC (Q02XC2)
- Lactococcus lactis subsp. lactis (strain IL1403) (Streptococcus lactis): aroC (Q9CET2)
- Lancefieldella parvula (strain ATCC 33793 / DSM 20469 / CCUG 32760 / JCM 10300 / KCTC 3663 / VPI 0546 / 1246) (Atopobium parvulum): aroC (C8WAF3)
- Laribacter hongkongensis (strain HLHK9): aroC (C1DBU8)
- Legionella pneumophila (strain Corby): aroC (A5IEA1)
- Legionella pneumophila (strain Lens): aroC (Q5WUE6)
- Legionella pneumophila (strain Paris): aroC (Q5X2Y6)
- Legionella pneumophila subsp. pneumophila (strain Philadelphia 1 / ATCC 33152 / DSM 7513): aroC (Q5ZT62)
- Leifsonia xyli subsp. xyli (strain CTCB07): aroC (Q6AF97)
- Leptospira biflexa serovar Patoc (strain Patoc 1 / ATCC 23582 / Paris): aroC (B0SRH8)
- Leptospira biflexa serovar Patoc (strain Patoc 1 / Ames): aroC (B0SHV8)
- Leptospira borgpetersenii serovar Hardjo-bovis (strain JB197): aroC (Q04W40)
- Leptospira borgpetersenii serovar Hardjo-bovis (strain L550): aroC (Q04XD2)
- Leptospira interrogans serogroup Icterohaemorrhagiae serovar Lai (strain 56601): aroC (Q8F9N4)
- Leptospira interrogans serogroup Icterohaemorrhagiae serovar copenhageni (strain Fiocruz L1-130): aroC (Q72W01)
- Leptothrix cholodnii (strain ATCC 51168 / LMG 8142 / SP-6) (Leptothrix discophora (strain SP-6)): aroC (B1XWC5)
- Leuconostoc citreum (strain KM20): aroC (B1MYD0)
- Leuconostoc mesenteroides subsp. mesenteroides (strain ATCC 8293 / DSM 20343 / BCRC 11652 / CCM 1803 / JCM 6124 / NCDO 523 / NBRC 100496 / NCIMB 8023 / NCTC 12954 / NRRL B-1118 / 37Y): aroC (Q03X09)
- Limosilactobacillus fermentum (strain NBRC 3956 / LMG 18251) (Lactobacillus fermentum): aroC (B2GCR2)
- Listeria innocua serovar 6a (strain ATCC BAA-680 / CLIP 11262): aroC (Q92A80)
- Listeria monocytogenes serotype 4a (strain HCC23): aroC (B8DBZ8)
- Listeria monocytogenes serotype 4b (strain CLIP80459): aroC (C1KWM8)
- Listeria monocytogenes serotype 4b (strain F2365): aroC (Q71Y87)
- Listeria monocytogenes serovar 1/2a (strain ATCC BAA-679 / EGD-e): aroC (Q8Y5X5)
- Listeria welshimeri serovar 6b (strain ATCC 35897 / DSM 20650 / CCUG 15529 / CIP 8149 / NCTC 11857 / SLCC 5334 / V8): aroC (A0AK40)
- Lysinibacillus sphaericus (strain C3-41): aroC (B1HTD1)
- Magnetococcus marinus (strain ATCC BAA-1437 / JCM 17883 / MC-1): aroC (A0LDR1)
- Mannheimia succiniciproducens (strain KCTC 0769BP / MBEL55E): aroC (Q65U87)
- Maricaulis maris (strain MCS10) (Caulobacter maris): aroC (Q0ARD9)
- Maridesulfovibrio salexigens (strain ATCC 14822 / DSM 2638 / NCIMB 8403 / VKM B-1763) (Desulfovibrio salexigens): aroC (C6C0I6)
- Marinobacter nauticus (strain ATCC 700491 / DSM 11845 / VT8) (Marinobacter aquaeolei): aroC (A1U0Y3)
- Marinomonas sp. (strain MWYL1): aroC (A6VXI7)
- Mesorhizobium japonicum (strain LMG 29417 / CECT 9101 / MAFF 303099) (Mesorhizobium loti (strain MAFF 303099)): aroC (Q985Z4)
- Metallosphaera sedula (strain ATCC 51363 / DSM 5348 / JCM 9185 / NBRC 15509 / TH2): aroC (A4YHW1)
- Methanobrevibacter smithii (strain ATCC 35061 / DSM 861 / OCM 144 / PS): aroC (A5UNA1)
